L-valine biosynthesis in Bartonella quintana (strain Toulouse) (Rochalimaea quintana)

Class: Amino-acid biosynthesis

Sub-pathway: L-valine from pyruvate
Step 2 of 4: Ketol-acid reductoisomerase (NADP(+)), gene ilvC (BQ08540), UniProt Q6FZ98, EC 1.1.1.86
  (2R)-2,3-dihydroxy-3-methylbutanoate + NADP(+) = (2S)-2-acetolactate + NADPH + H(+) [RHEA:22068]
  (2R,3R)-2,3-dihydroxy-3-methylpentanoate + NADP(+) = (S)-2-ethyl-2-hydroxy-3-oxobutanoate + NADPH + H(+) [RHEA:13493]
  Cofactors: Mg(2+)
  Evidence for the pathway: by sequence model
